# Gentian violet (USP)
KEGG drug D01046
Also called: Methylrosanilinium chloride (JAN/INN); Methylrosaniline chloride; Crystal violet; Genapax (TN)

## Properties
  Formula: C25H30N3. Cl
  Exact mass: 407.2128
  Mol weight: 407.98

## Efficacy
  Disinfectant

## Classification
  Anatomical Therapeutic Chemical (ATC) classification > D DERMATOLOGICALS > D01 ANTIFUNGALS FOR DERMATOLOGICAL USE > D01A ANTIFUNGALS FOR TOPICAL USE > D01AE Other antifungals for topical use > D01AE02 Methylrosaniline
  Anatomical Therapeutic Chemical (ATC) classification > G GENITO URINARY SYSTEM AND SEX HORMONES > G01 GYNECOLOGICAL ANTIINFECTIVES AND ANTISEPTICS > G01A ANTIINFECTIVES AND ANTISEPTICS, EXCL. COMBINATIONS WITH CORTICOSTEROIDS > G01AX Other antiinfectives and antiseptics > G01AX09 Methylrosaniline
  Classification of Japanese OTC drugs > Agents for integumentary system > 56 Purulent skin remedies
  Classification of Japanese OTC drugs > Agents for dental and stomatological use > 73 Stomatologic and laryngologic remedies (incl. toche without claims for cough and phlegm)
  Risk category of Japanese OTC drugs > Third-class OTC drugs > Inorganic and organic chemicals > Methylrosanilinium chloride

## Comment
  Methylrosaniline chloride (previously used name)
  ATC code: D01AE02 G01AX09

## Cross-references
  CAS: 548-62-9
  PubChem: 7848109
  ChEBI: 41688
  LigandBox: D01046
  J-GLOBAL: J252.842H
